TCAF2P1 (Homo sapiens): relations recorded in Comparative Toxicogenomics Database

TCAF2P1 is affected by bisphenol A [PMID 31715268]; zoledronic acid [PMID 24714768].